Organism: Homo sapiens
Source: UniProt tissue, tissue

Members (13):
1. ADGRF1, ADGRF2P, BCL9L, MSMP, OR51E1, PCOTH, PLAU, PSCA, PTK6, TBC1D3, TNK2, WDR77, YAP1

Category: Prostate cancers